Target: PSORS1C1
Organism: Homo sapiens
Identifier: Q9UIG5
Protein name: Psoriasis susceptibility 1 candidate gene 1 protein

Regulation collected from pathway and interaction resources:
- Small molecules without a cited paper, each acts on PSORS1C1: 60750 [CancerDrugsDB]